# SMK1

Organism: Saccharomyces cerevisiae
Source: iPTMnet
Note: the organism is that of the substrates

Substrates (phosphorylation sites) (1):
- SMK1 (mitogen-activated protein kinase SMK1): Y209 (RLIMS-P); PMID 28223369
